RHEA:38219: 1,2-di-(9Z-octadecenoyl)-sn-glycerol + (9Z)-octadecenoyl-CoA = 1,2,3-tri-(9Z-octadecenoyl)-glycerol + CoA

Left side:
- 1,2-di-(9Z-octadecenoyl)-sn-glycerol [1,2-dioleoyl-sn-glycerol]: CHEBI:52333; formula C39H72O5, charge 0; SMILES CCCCCCCC/C=C\CCCCCCCC(=O)OC[C@H](CO)OC(=O)CCCCCCC/C=C\CCCCCCCC
- (9Z)-octadecenoyl-CoA [oleoyl-CoA(4−)]: CHEBI:57387; formula C39H64N7O17P3S, charge -4; SMILES CCCCCCCC/C=C\CCCCCCCC(=O)SCCNC(=O)CCNC(=O)[C@H](O)C(C)(C)COP(=O)([O-])OP(=O)([O-])OC[C@H]1O[C@@H](n2cnc3c(N)ncnc32)[C@H](O)[C@@H]1OP(=O)([O-])[O-]
Right side:
- 1,2,3-tri-(9Z-octadecenoyl)-glycerol [triolein]: CHEBI:53753; formula C57H104O6, charge 0; SMILES CCCCCCCC/C=C\CCCCCCCC(=O)OCC(COC(=O)CCCCCCC/C=C\CCCCCCCC)OC(=O)CCCCCCC/C=C\CCCCCCCC
- CoA [coenzyme A(4−)]: CHEBI:57287; formula C21H32N7O16P3S, charge -4; SMILES CC(C)(COP(=O)([O-])OP(=O)([O-])OC[C@H]1O[C@@H](n2cnc3c(N)ncnc32)[C@H](O)[C@@H]1OP(=O)([O-])[O-])[C@@H](O)C(=O)NCCC(=O)NCCS
Reaction SMILES (left to right): CCCCCCCC/C=C\CCCCCCCC(=O)OC[C@H](CO)OC(=O)CCCCCCC/C=C\CCCCCCCC.CCCCCCCC/C=C\CCCCCCCC(=O)SCCNC(=O)CCNC(=O)[C@H](O)C(C)(C)COP(=O)([O-])OP(=O)([O-])OC[C@H]1O[C@@H](N2C=NC3=C2N=CN=C3N)[C@H](O)[C@@H]1OP(=O)([O-])[O-]>>CCCCCCCC/C=C\CCCCCCCC(=O)OCC(COC(=O)CCCCCCC/C=C\CCCCCCCC)OC(=O)CCCCCCC/C=C\CCCCCCCC.CC(C)(COP(=O)([O-])OP(=O)([O-])OC[C@H]1O[C@@H](N2C=NC3=C2N=CN=C3N)[C@H](O)[C@@H]1OP(=O)([O-])[O-])[C@@H](O)C(=O)NCCC(=O)NCCS
Status: approved, chemically balanced.
Gene Ontology function: GO:0004144 diacylglycerol O-acyltransferase activity
Specific form of: an acyl-CoA + a 1,2-diacyl-sn-glycerol = a triacyl-sn-glycerol + CoA (RHEA:10868); di-(9Z)-octadecenoylglycerol + (9Z)-octadecenoyl-CoA = 1,2,3-tri-(9Z-octadecenoyl)-glycerol + CoA (RHEA:45780)

Enzymes curated in Swiss-Prot (29 proteins, 11 organisms):
- Arabidopsis thaliana (Mouse-ear cress): DGAT1, Diacylglycerol O-acyltransferase 1 (Q9SLD2; physiological direction left-to-right; experimental; PMID:10386579)
- Homo sapiens (Human): DGAT1, Diacylglycerol O-acyltransferase 1 (O75907; physiological direction left-to-right; experimental; PMID:18768481, PMID:32433610); MOGAT2, 2-acylglycerol O-acyltransferase 2 (Q3SYC2; physiological direction left-to-right; experimental; PMID:18768481); AWAT1, Acyl-CoA wax alcohol acyltransferase 1 (Q58HT5; physiological direction left-to-right; experimental; PMID:15671038); AWAT2, Acyl-CoA wax alcohol acyltransferase 2 (Q6E213; physiological direction left-to-right; experimental; PMID:15671038); DGAT2L6, Diacylglycerol O-acyltransferase 2-like protein 6 (Q6ZPD8; physiological direction left-to-right; experimental; PMID:15671038); MOGAT3, 2-acylglycerol O-acyltransferase 3 (Q86VF5; physiological direction left-to-right; experimental; PMID:12618427); TMEM68, DGAT1/2-independent enzyme synthesizing storage lipids (Q96MH6; physiological direction left-to-right; by similarity); DGAT2, Diacylglycerol O-acyltransferase 2 (Q96PD7; physiological direction left-to-right; experimental; PMID:18768481)
- Mus musculus (Mouse): Dgat2l6, Diacylglycerol O-acyltransferase 2-like protein 6 (A2ADU8; by similarity); Awat1, Acyl-CoA wax alcohol acyltransferase 1 (A2ADU9; physiological direction left-to-right; by similarity); Awat2, Acyl-CoA wax alcohol acyltransferase 2 (Q6E1M8; physiological direction left-to-right; by similarity); Mogat2, 2-acylglycerol O-acyltransferase 2 (Q80W94; physiological direction left-to-right; experimental; PMID:12730219); Tmem68, DGAT1/2-independent enzyme synthesizing storage lipids (Q9D850; physiological direction left-to-right; experimental; PMID:36768334); Dgat2, Diacylglycerol O-acyltransferase 2 (Q9DCV3; physiological direction left-to-right; experimental; PMID:21680734, PMID:23066022); Dgat1, Diacylglycerol O-acyltransferase 1 (Q9Z2A7; physiological direction left-to-right; experimental; PMID:23066022)
- Bos taurus (Bovine): DGAT2L6, Diacylglycerol O-acyltransferase 2-like protein 6 (A6QP72; by similarity); TMEM68, DGAT1/2-independent enzyme synthesizing storage lipids (Q0VCR6; physiological direction left-to-right; by similarity); DGAT2, Diacylglycerol O-acyltransferase 2 (Q70VZ8; physiological direction left-to-right; by similarity); DGAT1, Diacylglycerol O-acyltransferase 1 (Q8MK44; physiological direction left-to-right; by similarity)
- Chlorocebus aethiops (Green monkey) (Cercopithecus aethiops): DGAT1, Diacylglycerol O-acyltransferase 1 (Q9GMF1; physiological direction left-to-right; by similarity)
- Danio rerio (Zebrafish) (Brachydanio rerio): dgat2, Diacylglycerol O-acyltransferase 2 (Q4V9F0; physiological direction left-to-right; by similarity)
- Dictyostelium discoideum (Social amoeba): dgat2, Diacylglycerol O-acyltransferase 2 (Q54GC1; physiological direction left-to-right; by similarity); dgat1, Diacylglycerol O-acyltransferase 1 (Q55BH9; physiological direction left-to-right; by similarity)
- Gallus gallus (Chicken): TMEM68, DGAT1/2-independent enzyme synthesizing storage lipids (Q5ZJD8; physiological direction left-to-right; by similarity)
- Rattus norvegicus (Rat): Dgat2, Diacylglycerol O-acyltransferase 2 (Q5FVP8; physiological direction left-to-right; by similarity); Dgat1, Diacylglycerol O-acyltransferase 1 (Q9ERM3; physiological direction left-to-right; by similarity)
- Xenopus laevis (African clawed frog): dgat2, Diacylglycerol O-acyltransferase 2 (Q6PAZ3; physiological direction left-to-right; by similarity)
- Xenopus tropicalis (Western clawed frog) (Silurana tropicalis): dgat2, Diacylglycerol O-acyltransferase 2 (Q6P342; physiological direction left-to-right; by similarity)

Literature: PMID:23066022, PMID:36768334, PMID:3422635, PMID:12730219, PMID:23585481, PMID:15671038, PMID:10386579, PMID:18768481
